Ppapdc2, phosphatidic acid phosphatase type 2 domain containing 2 (Macaca mulatta)

Lipid-related gene in the LIPID MAPS Proteome Database (LMP013614). Gene ID 619549. UniProt Q66H88.

Alternate names: presqualene diphosphate phosphatase; phosphatidic acid phosphatase type 2 domain-containing protein 2;
Map Location: 1q52
EC Number: 3.1.3.-
Function: Phosphatase that dephosphorylates presqualene diphosphate (PSDP) into presqualene monophosphate (PSMP), suggesting that it may be indirectly involved in innate immunity. PSDP is a bioactive lipid that rapidly remodels to presqualene monophosphate PSMP upon cell activation. Displays diphosphate phosphatase activity with a substrate preference for PSDP > FDP > phosphatidic acid (By similarity)
Similarity: Belongs to the PA-phosphatase related phosphoesterase family
Subcellular Location: Membrane ; Multi-pass membrane protein .
Domains: Phosphatidic acid phosphatase type 2/haloperoxidase